Heme O biosynthesis in Pseudomonas fluorescens (strain Pf0-1)

Class: Porphyrin-containing compound metabolism

Sub-pathway: heme O from protoheme
Step 1 of 1: Protoheme IX farnesyltransferase 1, gene cyoE1 (Pfl01_0071), UniProt Q3KK91, EC 2.5.1.141
  heme b + (2E,6E)-farnesyl diphosphate + H2O = Fe(II)-heme o + diphosphate [RHEA:28070]
  Location: Cell inner membrane; Multi-pass membrane protein
  Evidence for the pathway: by sequence model
Step 1 of 1: Protoheme IX farnesyltransferase 2, gene cyoE2 (Pfl01_4644), UniProt Q3K773, EC 2.5.1.141
  heme b + (2E,6E)-farnesyl diphosphate + H2O = Fe(II)-heme o + diphosphate [RHEA:28070]
  Location: Cell inner membrane; Multi-pass membrane protein
  Function: Converts heme B (protoheme IX) to heme O by substitution of the vinyl group on carbon 2 of heme B porphyrin ring with a hydroxyethyl farnesyl side group.
  Evidence for the pathway: by sequence model
